Tetrahydrofolate interconversion in Coxiella burnetii (strain CbuG_Q212) (Coxiella burnetii (strain Q212))

Class: One-carbon metabolism

Member: Bifunctional protein FolD, gene folD (CbuG_1693), UniProt B6J1Z2, EC 1.5.1.5, 3.5.4.9
  (6R)-5,10-methylene-5,6,7,8-tetrahydrofolate + NADP(+) = (6R)-5,10-methenyltetrahydrofolate + NADPH [RHEA:22812]
  (6R)-5,10-methenyltetrahydrofolate + H2O = (6R)-10-formyltetrahydrofolate + H(+) [RHEA:23700]
  Function: Catalyzes the oxidation of 5,10-methylenetetrahydrofolate to 5,10-methenyltetrahydrofolate and then the hydrolysis of 5,10-methenyltetrahydrofolate to 10-formyltetrahydrofolate.
  Evidence for the pathway: by sequence model
Member: Serine hydroxymethyltransferase, gene glyA (CbuG_0597), UniProt B6IZ80, EC 2.1.2.1
  (6R)-5,10-methylene-5,6,7,8-tetrahydrofolate + glycine + H2O = (6S)-5,6,7,8-tetrahydrofolate + L-serine [RHEA:15481]
  Cofactors: pyridoxal 5'-phosphate
  Location: Cytoplasm
  Function: Catalyzes the reversible interconversion of serine and glycine with tetrahydrofolate (THF) serving as the one-carbon carrier. This reaction serves as the major source of one-carbon groups required for the biosynthesis of purines, thymidylate, methionine, and other important biomolecules. Also exhibits THF-independent aldolase activity toward beta-hydroxyamino acids, producing glycine and aldehydes, via a retro-aldol mechanism.
  Evidence for the pathway: by sequence model
